# L-Methionine
Organism: Mus musculus

Receptors in cell-cell communication lists:
1. Slc43a1 (Large neutral amino acids transporter small subunit 3): listed by MEBOCOST; metabolite transporter
2. Slc43a2 (Large neutral amino acids transporter small subunit 4): listed by MEBOCOST; metabolite transporter
3. Slc7a5 (Large neutral amino acids transporter small subunit 1): listed by MEBOCOST; metabolite transporter; PMID 32377929